Relations of Homo sapiens SH3RF3 in Comparative Toxicogenomics Database, through Pathway Commons
Pathway Commons computed the links between genes from records about chemicals. Many just mean that two genes share a chemical or a treatment in the cited papers.

SH3RF3 has its expression controlled by SH3RF3-AS1 [PMID 33656867]; TGFB1 [PMID 30165855].
SH3RF3 has its state changed by OGA.
SH3RF3 is affected by 17beta-estradiol [PMID 30165855]; 4,4'-sulfonyldiphenol [PMID 31601247]; Aflatoxin B2 alpha [PMID 30157460]; Arsenic [PMID 25304211]; Delta(9)-tetrahydrocannabinol [PMID 29691375]; Lasiocarpine [PMID 32234424]; N(alpha)-methyl-L-tryptophan [PMID 31054353]; N-methyl-4-phenylpyridinium [PMID 24810058]; O-methyleugenol [PMID 32234424]; Resveratrol [PMID 23557933]; S-(1,2-dichlorovinyl)-L-cysteine [PMID 35811015]; aflatoxin B1 [PMID 27153756, 30157460, 32234424]; all-trans-retinoic acid [PMID 21934132]; benzo[a]pyrene [PMID 20064835, 30157460]; benzo[a]pyrene diol epoxide I [PMID 20382639]; benzo[e]pyrene [PMID 30157460]; bisphenol A [PMID 31601247]; carbamazepine [PMID 25979313]; cyclosporin A [PMID 20106945]; doxorubicin [PMID 29803840]; enzyme inhibitor [PMID 23301498]; ethylparaben [PMID 37690743]; fulvestrant [PMID 31601247]; lipopolysaccharide [PMID 35811015]; methapyrilene [PMID 30157460].
SH3RF3 is affected by paracetamol [PMID 29067470, 33387578]; sulforaphane [PMID 31838189]; sunitinib [PMID 31533062]; triclosan [PMID 30510588]; valproic acid [PMID 23179753, 25979313, 28001369].